Organism: Ostrinia nubilalis (European corn borer) (Pyralis nubilalis)

Member: Cytochrome c oxidase subunit 1, gene COI, UniProt Q9B840, EC 7.1.1.9
  4 Fe(II)-[cytochrome c] + O2 + 8 H(+)(in) => 4 Fe(III)-[cytochrome c] + 2 H2O + 4 H(+)(out) [RHEA:11436]
  Cofactors: heme, Cu cation
  Location: Mitochondrion inner membrane; Multi-pass membrane protein
  Function: Component of the cytochrome c oxidase, the last enzyme in the mitochondrial electron transport chain which drives oxidative phosphorylation. The respiratory chain contains 3 multisubunit complexes succinate dehydrogenase (complex II, CII), ubiquinol-cytochrome c oxidoreductase (cytochrome b-c1 complex, complex III, CIII) and cytochrome c oxidase (complex IV, CIV), that cooperate to transfer electrons derived from NADH and succinate to molecular oxygen, creating an electrochemical gradient over the inner membrane that drives transmembrane transport and the ATP synthase. Cytochrome c oxidase is the component of the respiratory chain that catalyzes the reduction of oxygen to water. Electrons originating from reduced cytochrome c in the intermembrane space (IMS) are transferred via the dinuclear copper A center (CU(A)) of subunit 2 and heme A of subunit 1 to the active site in subunit 1, a binuclear center (BNC) formed by heme A3 and copper B (CU(B)). The BNC reduces molecular oxygen to 2 water molecules using 4 electrons from cytochrome c in the IMS and 4 protons from the mitochondrial matrix.
  Evidence for the pathway: by similarity

Pathway: oxidative phosphorylation (energy metabolism) in Ostrinia nubilalis (European corn borer) (Pyralis nubilalis).
